Receptor: Gpr52
Organism: Mus musculus
Protein name: G protein-coupled receptor 52

Ligands in cell-cell communication lists:
Lgals3 (Galectin-3): listed by NicheNet v1; predicted